DUMP biosynthesis in Escherichia phage T5 (Enterobacteria phage T5)

Class: Pyrimidine metabolism

Sub-pathway: dUMP from dCTP (dUTP route)
Step 2 of 2: Deoxyuridine 5'-triphosphate nucleotidohydrolase, gene DUT, UniProt O48500, EC 3.6.1.23
  dUTP + H2O = dUMP + diphosphate + H(+) [RHEA:10248] PMID:381286
  Cofactors: Mg(2+)
